MNXR150542: reaction in the MetaNetX namespace

Reaction: a secondary alcohol = an alkane
Not balanced or not checked.
Compounds:
- a secondary alcohol (MNXM728685; metacycM:Secondary-Alcohols), C3H6O*2, charge 0, SMILES [*]CC(O)C[*]
- an alkane (MNXM730253; chebi:18310), CH3*, charge 0, SMILES [*]C

The same reaction in each source database:
- MetaCyc RXN-1022: an alkane => a secondary alcohol
